dTDP-3-amino-3,4,6-trideoxy-alpha-D-glucose (cpd04023) in ModelSEED biochemistry

formula C16H26N3O13P2, charge -1, mass 530.0; SMILES Cc1cn([C@H]2C[C@H](O)[C@@H](COP(=O)([O-])OP(=O)([O-])O[C@H]3O[C@H](C)C[C@H]([NH3+])[C@H]3O)O2)c(=O)[nH]c1=O; InChIKey MXOBHOLDACULIR-YIQYKESKSA-M

Synonyms: dTDP-3-amino-3,4,6-trideoxy-D-glucose; thymidine 5'-[3-(3-azaniumyl-3,4,6-trideoxy-alpha-D-xylo-hexopyranosyl) diphosphate]

KEGG C11910; ChEBI 63262

Formed in:
- L-Glutamate + dTDP-3-oxo-4,6-dideoxy-alpha-D-glucose <=> 2-Oxoglutarate + dTDP-3-amino-3,4,6-trideoxy-alpha-D-glucose (rxn39718)
Consumed in:
- dTDP-3-amino-3,4,6-trideoxy-alpha-D-glucose => dTDP-3-oxo-4,6-dideoxy-alpha-D-glucose (rxn03813)
- 2 S-Adenosyl-L-methionine + dTDP-3-amino-3,4,6-trideoxy-alpha-D-glucose <=> 2 S-Adenosyl-homocysteine + 2 H+ + dTDP-alpha-D-desosamine (rxn03814, EC 2.1.1.234)